Relations of Homo sapiens ZNF845 in Comparative Toxicogenomics Database, through Pathway Commons
Gene-to-gene relations here were derived automatically, often by joining two papers through a shared chemical. They need not mean that one gene acts on the other.

ZNF845 has its state changed by AQP7 [PMID 11972053, 32406909]; AQP9 [PMID 11972053, 19341753, 32406909]; AS3MT [PMID 28537708, 32406909]; CTSL [PMID 23968587, 32406909]; GSTO1 [PMID 16930657, 32406909]; PNP [PMID 12928150, 19248796, 32406909]; SLCO1B1 [PMID 16479312, 32406909].
ZNF845 is affected by Arsenic [PMID 25304211]; arsenite(3-) [PMID 32406909]; benzo[a]pyrene [PMID 27901495]; bisphenol A [PMID 25047013, 31601247]; butanal [PMID 26079696]; cadmium atom [PMID 35301059]; fulvestrant [PMID 31601247]; ozone [PMID 28652203, 35430440]; perfluorooctane-1-sulfonic acid [PMID 27153767]; temozolomide [PMID 31758290].
ZNF845 is in a complex with G3BP1.